Pathway figure: Immune Sensing Mechanisms that Discriminate Self from Altered Self and Foreign Nucleic Acids
Paper: Immune Sensing Mechanisms that Discriminate Self from Altered Self and Foreign Nucleic Acids. Eva Bartok, et al. Immunity. 2020 Jul 14;53(1):54-77. PMC7359798, F2
Candidate Homo sapiens genes, from OCR of the figure and alias matching: TLR3, DHX15, DHX36, RNASET2, TLR8, RNASE2, DHX29, TLR7, TRAF2, MAVS, FADD, TRAF6, TBK1, TASL, IRF5, IRF7, MYD88, IRF3, DHX9, NLRP6, NLRP9, IFIT1B, IFIT1, IFIT2, IFIT5, DDX17, DHX33, RNASEL, RNASE1, NLRP3, XRN1, DCP2, ZBP1, RIPK3, MLKL

Caption: RNA Sensing and ResponseNon-comprehensive overview of the most relevant RNA sensing receptors at the relevant localizations, with their downstream signaling molecules and some of the functional outcomes and secondary consequences as applicable (e.g., RIG-I sensing of RNaseL degradation products). RNA sensing receptors are in gray, signaling molecules in yellow, nucleases in green, inflammasome pathways is purple, and cell death pathways in orange. Unlike other TLRs, TLR3 signals from the cell surface and the endolysosome. TLR3 is a sequence-independent sensor of the ribose-phosphate backbone of dsRNA > 35bp and of incomplete dsRNA stem structures of sufficient length within ssRNA molecules. TLR3 signals via TRIF to induce IFN-β and NF-KB signaling. TLR7 and TLR8 are activated by RNA degradation products, with the first pocket binding guanosine and uridine (TLR7 and TLR8, respectively), and the second pocket binding short di- or trinucleotides. TLR8 activation requires upstream endosomal RNase activity (RNaseT2, RNase2) and, due to homology, RNase activity is likely required for TLR7 as well. TLR7 activation induces IFN-α via the MyD88-TRAF6-IRF7 pathway. TLR8 activation releases IFN-β and proinflammatory cytokines via a TAK1-IKKβ-IRF5 pathway. TLR adaptor interacting with SLC15A4 on the lysosome (TASL) was reported as a signaling component linking endolysosomal TLR7 and 8to IRF5. TLR13 recognizes bacterial 23S rRNA in a sequence-specific manner. Upon activation, the cytosolic immune sensors RIG-I and MDA-5 oligomerize thereby inducing polymerization of MAVS into fibrillar structures leading to the recruitment of TRAF2, TRAF6, IKK, and TBK1, which then activate NF-KB and IRF3 and/or IRF7 signaling. In addition, MAVS complexes can associate with FADD, RIP1, and caspase 8 and induce apoptosis downstream of MAVS. DDX3, DHX15, DHX36, and DDX60 enhance RIG-I signaling. DHX29 acts as co-receptor for both RIG-I and MDA5. LGP2 supports filament formation by MDA5 but may compete with RIG-I for ligand. Cytosolic RNA sensors with direct anti-viral activity include protein kinase R (PKR) and the 2’-5′-oligoadenylate synthetase system (OAS) which both bind dsRNA > 30bp including polyI:C. PKR phosphorylates elF2a and inhibits cap-dependent translation of viral and host mRNA. OAS induces the formation of 2′5′oligoadenylate which acts as a second messenger to activate ribonuclease L (RNase L), which in turn degrades cellular RNA and viral RNA to smaller RNA molecules that can be sensed by RIG-I and DHX33. DHX33 activates the NLRP3 inflammasome, inducing pyroptotic cell death. IFN-induced proteins with tetratricopeptide repeats (IFIT) sequester viral mRNA and block their translation by sensing 5′ termini. IFIT1 binds mRNA with a cap0 structure (7mGpppNN), and IFIT1B binds cap0, to a lesser extent cap1 (7mGpppNmN) structures but not cap2 (7mGpppNmNm) structures. b binds uncapped 5′ triphosphate RNA, and IFIT2 which binds AU-rich RNA. DDX17 can bind and sequester stem loop structures from some RNA viruses. Adenosine deaminase acting on RNA 1 (ADAR1) catalyzes the C6 deamination of adenosine to inosine in base-paired regions of RNA, and the resulting non-synonymous coding causes amino acid substitutions and potentially renders viral proteins non-functional. The host RNA decay machinery includes nonsense-mediated mRNA decay (NMD), 5′-3′ RNA degradation and the 3′-5′ RNA exonuclease machinery (RNA exosome). NMD targets mRNA transcripts with a long 3′ UTR but also senses viral RNA. The 5′-3′ degradation machinery with the decapping enzymes DCP1 and DCP2 and the 5′-3′ exonuclease XRN1 (XRN-DCPs) is involved in physiological cellular mRNA turnover and exhibits antiviral activity. The superkiller viralicidic activity 2-like (SKIV2L) and zinc-finger antiviral protein (ZAP) support the binding and transport vRNA to the RNA exosome for degradation. The ISG and viral restriction factor Z-DNA binding protein 1 (ZBP-1) is a death receptor downstream of dsRNA sensing. ZBP-1 activates multiple programmed cell death pathways, including pyroptosis, apoptosis, and necroptosis, termed PAN-optosis. Upon dsRNA binding, ZBP-1 interacts with RIPK3 supported by caspase-6, resulting in MLKL activation and necroptosis, in caspase-8-induced apoptosis and in NLRP3 dependent inflammasome activation and pyroptosis. Three inflammasome-building NLRs participate in cytosolic RNA sensing: DHX33 via NLRP3, the RNA helicase DHX9 via Nlrp9b (human homolog NLRP9), and the RNA-binding accessory protein DHX15, besides its supporting function for RIG-I-like helicases, via NLRP6.
